MNXR150817: dimethylallyl-diphosphate:lolitriol dimethylallyl-O-transferase

Reaction: lolitriol + dimethylallyl diphosphate = Lolitrem E + diphosphate
Mass and charge balanced.
Compounds:
- lolitriol (MNXM1100329; chebi:182758), C37H49NO7, charge 0, SMILES CC(C)(O)[C@H]1O[C@H]2CC[C@@]3(C)[C@@](O)(CC[C@H]4CC5=C(NC6=C5C5=C(C=C6)C(=O)[C@@H]6[C@@H](C5)C(C)(C)OC6(C)C)[C@@]43C)[C@]23O[C@@H]3[C@@H]1O
- dimethylallyl diphosphate (MNXM132; chebi:57623), C5H9O7P2, charge -3, SMILES CC(C)=CCOP(=O)([O-])OP(=O)([O-])[O-]
- Lolitrem E (MNXM1100331; chebi:205504), C42H57NO7, charge 0, SMILES CC(C)=CCOC(C)(C)[C@H]1O[C@H]2CC[C@@]3(C)[C@@](O)(CC[C@H]4CC5=C(NC6=C5C5=C(C=C6)C(=O)[C@@H]6[C@@H](C5)C(C)(C)OC6(C)C)[C@@]43C)[C@]23O[C@@H]3[C@@H]1O
- diphosphate (MNXM11; chebi:33019), HO7P2, charge -3, SMILES [H]OP(=O)([O-])OP(=O)([O-])[O-]
EC numbers: 2.5.1; 2.5.1.-

The same reaction in each source database:
- KEGG R10370 (dimethylallyl-diphosphate:lolitriol dimethylallyl-O-transferase): Lolitriol + Dimethylallyl diphosphate <=> Lolitrem E + Diphosphate
- MetaCyc RXN-15964 (lolitriol dimethylallyltransferase): lolitriol + prenyl diphosphate => lolitrem E + diphosphate
- ModelSEED rxn40189 (dimethylallyl-diphosphate:lolitriol dimethylallyl-O-transferase): DMAPP + Lolitriol = PPi + H+ + Lolitrem E
- ModelSEED rxn47823 (lolitriol dimethylallyltransferase): DMAPP + lolitriol = PPi + H+ + lolitrem E
